A biosynthetic gene cluster
Organism: Streptomyces katrae NRRL B-16271 (NCBI taxon 68223)
Biosynthetic class: ribosomal, RiPP (RiPP type Lasso peptide; peptidases WP_030301601.1; precursor peptide wygA, core WYGWASNDGEGTAII; other crosslink between residues 1 and 8 (isopeptide bond with threaded tail))
Locus: GCA_000717655.1, positions 3151-10461. Evidence linking the locus to the compound: Correlation of genomic and metabolomic data [doi:10.1021/acs.biochem.4c00035]
Annotation: completeness complete, quality medium, entry retired (Invalid locus information GCA_000717655.1).

Also present in Streptomyces iakyrus. There was no locus given in the paper but there were two clusters involved with lasso peptides in teh annotated NCBI genomes on two different contains. I chose these coordinates because only one of the clusters also appeared in S. Iakyus which the paper said was the case for the cluster they were describing. Is on contig NZ_JNZY01000037.1

Annotated genes
- WP_030301601.1: protease
- wygA: precursor

References: doi:10.1021/acs.biochem.4c00035

This cluster makes wygwalassin A1 (MIBiG BGC0002893).

Compounds
- wygwalassin A1: class Macrocyclic; moieties Prenyl moiety at Trp4; bioactivity: anti-Gram-negative at 128.0 µg/mL, anti-Gram-positive at 128.0 µg/mL; structure evidence: NMR [doi:10.1021/acs.biochem.4c00035]; Mass spectrometry [doi:10.1021/acs.biochem.4c00035]